MNXR130563: 3alpha-hydroxysteroid dehydrogenase (Re-specific)

Reaction: 3-Oxo-5beta-glycocholanate (MNXM164258) + NADPH (MNXM738702) = NADP(+) (MNXM5) + glycolithocholate (MNXM736494)
Not balanced or not checked.
Compounds:
- 3-Oxo-5beta-glycocholanate (MNXM164258; sabiorkM:26641)
- NADPH (MNXM738702; chebi:57783), C21H26N7O17P3, charge -4, SMILES NC(=O)C1=CN([C@@H]2O[C@H](COP(=O)([O-])OP(=O)([O-])OC[C@H]3O[C@@H](N4C=NC5=C4N=CN=C5N)[C@H](OP(=O)([O-])[O-])[C@@H]3O)[C@@H](O)[C@H]2O)C=CC1
- NADP(+) (MNXM5; chebi:58349), C21H25N7O17P3, charge -3, SMILES NC(=O)C1=CC=C[N+]([C@@H]2O[C@H](COP(=O)([O-])OP(=O)([O-])OC[C@H]3O[C@@H](N4C=NC5=C4N=CN=C5N)[C@H](OP(=O)([O-])[O-])[C@@H]3O)[C@@H](O)[C@H]2O)=C1
- glycolithocholate (MNXM736494; chebi:60008), C26H42NO4, charge -1, SMILES C[C@H](CCC(=O)NCC(=O)[O-])[C@H]1CC[C@H]2[C@@H]3CC[C@@H]4C[C@H](O)CC[C@]4(C)[C@H]3CC[C@]12C
EC numbers: 1.1.1.213 (3alpha-hydroxysteroid dehydrogenase (Re-specific)); 1.1.1.50 (3alpha-hydroxysteroid 3-dehydrogenase (Si-specific))

The same reaction in each source database:
- SABIO-RK 11514: NADP+ + Glycolithocholate = H+ + NADPH + 3-Oxo-5beta-glycocholanate
